# aerobic 5,6-dimethylbenzimidazole synthase
EC 1.13.11.79
Class: Oxidoreductases > Acting on single donors with incorporation of molecular oxygen (oxygenases) > With incorporation of two atoms of oxygen
Systematic name: FMNH2 oxidoreductase (5,6-dimethylbenzimidazole-forming)
Also called: BluB; flavin destructase

## Reaction
  FMNH2 + O2 = 5,6-dimethylbenzimidazole + D-erythrose 4-phosphate + other product(s)

## Reactions in KEGG
  Reduced FMN + Oxygen <=> Dimethylbenzimidazole + D-Erythrose 4-phosphate + H2O (R09083)

## Substrates
  FMNH2; O2

## Products
  5,6-dimethylbenzimidazole; D-erythrose 4-phosphate; other product(s)

## Pathways
  Riboflavin metabolism (map00740)
  Metabolic pathways (map01100)

## Comment
  The enzyme catalyses a complex oxygen-dependent conversion of reduced flavin mononucleotide to form 5,6-dimethylbenzimidazole, the lower ligand of vitamin B12. This conversion involves many sequential steps in two distinct stages, and an alloxan intermediate that acts as a proton donor, a proton acceptor, and a hydride acceptor [4]. The C-2 of 5,6-dimethylbenzimidazole is derived from C-1' of the ribityl group of FMNH2 and 2-H from the ribityl 1'-pro-S hydrogen. While D-erythrose 4-phosphate has been shown to be one of the byproducts, the nature of the other product(s) has not been verified yet.

## Orthologs
  5,6-dimethylbenzimidazole synthase (bluB, K04719)

## History
  EC 1.13.11.79 created 2010 as EC 1.14.99.40, transferred 2014 to EC 1.13.11.79, modified 2019

## References
  Gray MJ and Escalante-Semerena JC. Single-enzyme conversion of FMNH2 to 5,6-dimethylbenzimidazole, the lower ligand of B12. Proc Natl Acad Sci U S A 104:2921-6 (2007) PMID:17301238
  Ealick SE and Begley TP. Biochemistry: molecular cannibalism. Nature 446:387-8 (2007) PMID:17377573
  Taga ME et al. BluB cannibalizes flavin to form the lower ligand of vitamin B12. Nature 446:449-53 (2007) PMID:17377583
  Wang XL and Quan JM. Intermediate-assisted multifunctional catalysis in the conversion of flavin to 5,6-dimethylbenzimidazole by BluB: a density functional theory study. J Am Chem Soc 133:4079-91 (2011) PMID:21344938
  Collins HF et al. Bacillus megaterium has both a functional BluB protein required for DMB synthesis and a related flavoprotein that forms a stable radical species. PLoS One 8:e55708 (2013) PMID:23457476
